Text mining of the figure suggests these Homo sapiens genes: BCR, PDC, GC

Caption: Opsonized epithelial apoptotic particles and ICs containing nuclear autoantigens bind to plasmacytoid DCs (pDCs) and RF B cells via TLRs and Fc receptors, respectively. TLR activation in pDCs leads to IFNa release that subsequently stimulates myeloid DCs (mDCs) to produce BAFF. The same apoptotic particles and ICs also bind to RF B cells via TLR and BCR, respectively. TLR activation in B cells results in enhanced BCR mediated signaling and upregulation of BAFF-R. BAFF, secreted by mDCs, further upregulates TLR expression, favors B cell survival, promotes immunoglobulin class- switching and plasma cell differentiation (MZ B cell maturation pathway). The activated mDCs also act as antigen presenting cells to T cells that help B cell responses (GC B cell maturation pathway). (pDC: plasmacytoid dendritic cell, mDC: myeloid dendritic cell, GC: germinal center, MZ: marginal zone, BAFF: B cell activating factor, TLR: Toll like receptor, BAFFR: BAFF receptor, BCR: B cell receptor, IFNa: interferon a).
Paper: Pathogenetic Mechanisms Implicated in Sjögren’s Syndrome Lymphomagenesis: A Review of the Literature. Ioanna E. Stergiou, et al. J Clin Med. 2020 Dec;9(12):3794. PMC7759999, F1
Pathway figure: Opsonized epithelial apoptotic particles and ICs containing nuclear autoantigens bind to plasmacytoid DCs (pDCs) and RF B cells via TLRs and Fc receptors, respectively
